# rno-miR-23b-3p

Organism: Rattus norvegicus
Source: miRTarBase
Content: experimentally tested microRNA to target interactions; genes are those of the organism named

Repressed targets with strong evidence (2):
- Cyp3a62 (cytochrome P450, family 3, subfamily a, polypeptide 62): Immunofluorescence, Luciferase reporter assay, qRT-PCR, Western blot; PMID 27546062
- Nrp1 (neuropilin 1): Luciferase reporter assay, Immunofluorescence, qRT-PCR; PMID 32802175
